One subsystem of Corynebacterium tuberculostearicum strain DSM 44922 (BioModels MODEL2407310001), a genome-scale metabolic model of Corynebacterium tuberculostearicum: 4 reactions and 8 genes.
The model assigns no subsystems; reactions are grouped by the KEGG pathway of their KEGG reaction, so a group may be only a fragment of its pathway.

1. Hexokinase (D-glucose:ATP), EC 2.7.1.1, 2.7.1.2
   ATP + D-Glucose -> ADP + D-Glucose 6-phosphate + H+  (cytosol)
   Genes: WP_179386598.1 or WP_179386730.1

2. 1D-myo-inositol-3-phosphate lyase (isomerizing), EC 5.5.1.4
   D-Glucose 6-phosphate <-> 1D-myo-Inositol 3-phosphate  (cytosol)
   Genes: WP_005326986.1

3. 1D-myo-Inositol 3-phosphate phosphohydrolase, EC 3.1.3.25
   H2O + 1D-myo-Inositol 3-phosphate -> Myo-Inositol + Phosphate  (cytosol)
   Genes: WP_179386215.1 or ppgK or WP_179386689.1

4. Phosphoglucomutase, EC 5.4.2.2, 5.4.2.5, 5.4.2.8
   D-Glucose 1-phosphate <-> D-Glucose 6-phosphate  (cytosol)
   Genes: WP_179386937.1 or I6I74_RS11150

Genes: WP_179386598.1, WP_179386730.1, WP_179386215.1, ppgK, WP_179386689.1, WP_005326986.1, WP_179386937.1, I6I74_RS11150

Subsystem: Streptomycin biosynthesis